EMILIN2
Organism: Homo sapiens

Complexes listed under this subunit:
1. EMILIN-2 complex: EMILIN2 x3 [ComplexPortal; PMID 22566882, 14755292, 10821830]